MIBiG BGC0000505: enterocin W α, enterocin W β

Organism: Enterococcus faecalis (NCBI taxon 1351)
Biosynthetic class: ribosomal, RiPP (RiPP type Lanthipeptide)
Locus: AB600897.1
Annotation: completeness unknown, quality questionable.

Compounds
- enterocin W α: bioactivity: antibacterial at 7.95 micromolar
- enterocin W β: bioactivity: antibacterial at 4.8 micromolar, antibacterial at 9.7 micromolar

Genes, in cluster order
- enwA (BAL50001.1; 60 aa, + strand): enterocin W alfa. predicted role: biosynthetic, additional; domains mature_ha
- enwB (BAL50002.1; 61 aa, + strand): enterocin W beta

References: PMID 22138996, doi:10.1128/aem.06497-11